UQCRFS1 (ubiquinol-cytochrome c reductase, Rieske iron-sulfur polypeptide 1)
Signalling relations curated in SPIKE. Organism: Homo sapiens.

Interacts with: GORASP2 (IP) [PMID 16713569]; VHL (Y2H) [PMID 17145710]